Curated chemical-gene interactions, Comparative Toxicogenomics Database
Organism: Felis catus

The compound binds to protein:
- NISCH (PMID 24120658)

Effects on cell and tissue processes:
- the compound results in increased positive regulation of apoptotic DNA fragmentation, in Epithelium, Corneal (PMID 28115640)

Compound: Clonidine (MeSH D003000)
